MIR24-2 (microRNA 24-2)
Signalling relations curated in SPIKE. Organism: Homo sapiens.

- Member of: mir-24 (family)
- Downstream: MIR24-2 inhibits (-) H2AX by mrna stability [Wan 2011, PMID 21741842] [ 0, PMID 19377482]